DTX1 (deltex homolog 1 (Drosophila))
Signalling relations curated in SPIKE. Organism: Homo sapiens.

- Downstream: DTX1 inhibits (-) MAP3K1 by ubiquitination [Liu 2005, PMID 15684388]
- Interacts with: UBC (IP) [PMID 17028573]; MAP3K1 [PMID 15684388]; NOTCH1 [PMID 11564735]; ITCH [PMID 17028573]; CRK [PMID 17474147]; EP300 [PMID 11564735]